# yokF-yokE operon

Organism: Bacillus subtilis 168
Source: SubtiWiki

Genes in order:
1. yokF (BSU_21610): unknown
2. yokE (BSU_21620): unknown
